MNXR161798: Phospholipid: diacylglycerol acyltransferase (18:1(9Z)/20:5(5Z,8Z,11Z,14Z,17Z)/20:5(5Z,8Z,11Z,14Z,17Z))

Reaction: 1,2-Diacyl-sn-glycerol(18:1(9Z)/20:5(5Z,8Z,11Z,14Z,17Z)) (MNXM1091549) + Phosphatidylethanolamine(18:0/20:5(5Z,8Z,11Z,14Z,17Z)) (MNXM1093873) = Triacylglycerol (18:1(9Z)/20:5(5Z,8Z,11Z,14Z,17Z)/20:5(5Z,8Z,11Z,14Z,17Z)) (MNXM1094218) + 1-octadecanoyl-sn-glycero-3-phosphoethanolamine (MNXM722840)
Not balanced or not checked.

The same reaction in each source database:
- BiGG PLDAGAT_OLE_EPA_EPA_PE_12_c (Phospholipid: diacylglycerol acyltransferase (18:1(9Z)/20:5(5Z,8Z,11Z,14Z,17Z)/20:5(5Z,8Z,11Z,14Z,17Z))): 1-Acyl-sn-glycero-3-phosphoethanolamine (n-C18:0) + Triacylglycerol (18:1(9Z)/20:5(5Z,8Z,11Z,14Z,17Z)/20:5(5Z,8Z,11Z,14Z,17Z)) = 1,2-Diacyl-sn-glycerol(18:1(9Z)/20:5(5Z,8Z,11Z,14Z,17Z)) + Phosphatidylethanolamine(18:0/20:5(5Z,8Z,11Z,14Z,17Z))
